Caption: Transduction pathway of viral and non-viral vectors. Viral vectors attach to specific receptors on the surface of target cells. Adenoviral and adeno-associated viral vectors utilize endocytosis to deliver their genetic material, whereas lentiviral and herpes simplex viral vectors employ membrane fusion mechanisms to efficiently release their genetic material into the cytoplasm. In contrast, non-viral vectors enter cells independently of receptors and rely on endocytosis to deliver DNA or RNA
Paper: Viral and non-viral vectors in gene therapy: current state and clinical perspectives. Guannan Geng, et al. eBioMedicine. 2025 Aug;118(NA). PMC12271757, F3
Pathway figure: Transduction pathway of viral and non-viral vectors
